C5a-C5a:S2a+*-*+S2a:C1c+O5a-C1c+O5a
KEGG reaction class RC02870 (atom-type changes at the reaction centre, the different atoms and the matched atoms)

[Substrate-product pairs]
[Dihydrolipoyllysine-residue (2-methylpropanoyl)transferase] S-(2-methylbutanoyl)dihydrolipoyllysine / (S)-2-Methylbutanoyl-CoA
2-Methylpropanoyl-CoA / [Dihydrolipoyllysine-residue (2-methylpropanoyl)transferase] S-(2-methylpropanoyl)dihydrolipoyllysine

[Reactions]
(S)-2-Methylbutanoyl-CoA + Enzyme N6-(dihydrolipoyl)lysine <=> CoA + [Dihydrolipoyllysine-residue (2-methylpropanoyl)transferase] S-(2-methylbutanoyl)dihydrolipoyllysine (R03174)
2-Methylpropanoyl-CoA + Enzyme N6-(dihydrolipoyl)lysine <=> CoA + [Dihydrolipoyllysine-residue (2-methylpropanoyl)transferase] S-(2-methylpropanoyl)dihydrolipoyllysine (R02662)

[Pathways]
Valine, leucine and isoleucine degradation (rn00280)
Metabolic pathways (rn01100)

[Orthologs]
2-oxoisovalerate dehydrogenase E2 component (dihydrolipoyl transacylase) [EC:2.3.1.168] (K09699)
